# SHIN_PHOTOSYNTHETIC_COL-0(R)/COL-0(D)_UP

Organism: Arabidopsis thaliana
Source: PlantGSEA

Up-regulated expressions of photosynthetic genes in Col-0(R)/Col-0(D) (Table S3 PubmedID:19380720)

PIF3 is a phytochrome-interacting basic helix¨Cloop¨Chelix transcription factor that negatively regulates light responses, including hypocotyl elongation, cotyledon opening, and hypocotyl negative gravitropism. However, the role of PIF3 in chlorophyll biosynthesis has not been clearly defined. Here, we show that PIF3 also negatively regulates chlorophyll biosynthesis by repressing biosynthetic genes in the dark. Consistent with the gene expression patterns, the etiolated pif3 mutant accumulated a higher amount of protochlorophyllide and was bleached severely when transferred into light. The photobleaching phenotype of pif3 could be suppressed by the gun5 mutation and mimicked by overexpression of GUN5. When 4 negative phytochrome-interacting protein genes (PIF1, PIF3, PIF4, and PIF5) were mutated, the resulting quadruple mutant seedlings displayed constitutive photomorphogenic phenotypes, including short hypocotyls, open cotyledons, and disrupted hypocotyl gravitropism in the dark. Microarray analysis further confirmed that the dark-grown quadruple mutant has a gene expression pattern similar to that of red light-grown WT. Together, our Data indicate that 4 phytochrome-interacting proteins are required for skotomorphogenesis and phytochromes activate photomorphogenesis by inhibiting these factors

Genes (39):
CAB3, LHB1B1, LHCA1, LHCA2, LHCA3, LHCA4, Lhca5, Lhca6, LHCB2.2, LHCB2.3, LHCB3, LHCB4.1, LHCB4.2, LHCB4.3, LHCB5, LHCB6, NPQ1, NPQ4, PSAD-1, PSAD-2, PSAE-1, PSAE-2, PSAF, PSAG, PSAH-1,
PSAH2, PSAK, PSAL, PSAN, PSAO, PSB28, PSBO2, PSBP-2, PSBQ-2, PSBR, PSBTN, PSBW, PSBX, PSBY

Authors: Liming Lai and Xijin Ge
Collection: Literature
